heptanol (cpd25546) in ModelSEED biochemistry

formula C7H16O, charge 0, mass 116.0; SMILES CCCCCCCO; InChIKey BBMCTIGTTCKYKF-UHFFFAOYSA-N

Synonyms: 1-heptanol; 1-hydroxy heptane; FEMA 2548; alcohol C-7; enanthic alcohol; enanthyl alcohol; gentanol; heptan-1-ol

MetaCyc CPD-9057; ChEBI 43003

Consumed in:
- NADP + heptanol <=> NADPH + H+ + Heptanal (rxn36094, EC 1.1.1.71)
- NAD + heptanol <=> NADH + H+ + Heptanal (rxn36095, EC 1.1.1.71)